Regulon: OasR regulon
Organism: Corynebacterium glutamicum ATCC 13032
Source: Abasy Atlas
Regulator gene: cg1211

Repressed targets (5):
- cg2842, phosphate uptake regulator: strong evidence
- mfs (cg3311), major facilitator superfamily permease: strong evidence
- cg0926, ABC-type cobalamin/Fe3+-siderophores transport system, permease component: strong evidence
- OasR (cg1211), MarR family transcriptional regulator: strong evidence
- cg1176: strong evidence
